# 14alpha-Hydroxymethylsteroid + 2 Reduced ferredoxin + 2 H+ + Oxygen <=> 14alpha-Formylsteroid + 2 Oxidized ferredoxin + 2 H2O
KEGG reaction R12321

Equation
14alpha-Hydroxymethylsteroid + 2 Reduced ferredoxin + 2 H+ + Oxygen <=> 14alpha-Formylsteroid + 2 Oxidized ferredoxin + 2 H2O

Compounds
* H2O (C00001, H2O)
* Oxygen (C00007, O2)
* H+ (C00080, H)
* Reduced ferredoxin (C00138)
* Oxidized ferredoxin (C00139)
* 14alpha-Hydroxymethylsteroid (C21920, C20H34O)
* 14alpha-Formylsteroid (C21921, C20H32O)

Substrate-product pairs
* 14alpha-Hydroxymethylsteroid / 14alpha-Formylsteroid (RC00893)

Enzymes
* sterol 14alpha-demethylase (ferredoxin) (EC 1.14.15.36)

Comment
* the second step of three-step reaction (see R12317, R12318+R12321+R12322)
